SynGO synapse annotation of Ap2m1
GO-CAM causal activity model. Organism: Rattus norvegicus.
Rationale: Fig.1: "AMPA receptor CTs associate directly with AP2μ" Fig.3: "Direct high-affinity binding of μ2-adaptin to the GluR2 CT" Fig.4: "The GluR2-derived AP-2μ binding peptide targets a synaptotagmin 1 ΔC2B chimeric reporter protein for internalization" Fig.5: "The Syt-1 AP-2 binding peptide increases mEPSC amplitude and frequency". Experimental description: - Species of overexpressed AP2mu is not stated in the paper. Authors were contacted (dd 13/3/2018, [e-mail address]). Answer: "Dear Pim, Both were from rat (e.g. AP2mu was rat as were hippocampal neurons in culture). Best wishes, Volker" - Authors refer to AP2mu siRNA "AAGUGGAUGCCUUUCGGGUCA" used in A. Motley et al., 2003 (PMID:12952941). Nucleotide BLAST matches AP2M1
Gene products: Ap2m1

Annotated activities:
1. activity of Ap2m1 [cell-based assay, direct assay, over expression analysis, patch-clamp recording, pharmacological assay, wide-field fluorescence microscopy: PMID 17289840]
   part of: postsynaptic neurotransmitter receptor internalization (occurs in glutamatergic synapse (part of cerebral cortex)) [PMID 17289840]